fructooligosaccharide transport system permease protein
KEGG ortholog K25672
Symbol: fusB

## Functional classification
* KEGG Orthology (KO) > Brite Hierarchies > Protein families: signaling and cellular processes > Transporters
* Transporters > ABC transporters, prokaryotic type > Saccharide, polyol, and lipid transporters > Fructooligosaccharide transporter

## Cross-references
* COG: COG0395
* TC: 3.A.1.1

## References
* Linke CM et al. The ABC transporter encoded at the pneumococcal fructooligosaccharide utilization locus determines the ability to utilize long- and short-chain fructooligosaccharides. J Bacteriol 195:1031-41 (2013) doi:10.1128/JB.01560-12
* Culurgioni S et al. Structural Basis for Regulation and Specificity of Fructooligosaccharide Import in Streptococcus pneumoniae. Structure 25:79-93 (2017) doi:10.1016/j.str.2016.11.008
